Mir181a-2 (MGI:MGI:2676845)
GO-CAM causal activity model. Organism: Mus musculus.

Annotated activities:
- Mir181a-2 acts causally upstream of or within sensory perception of sound [PMID 23646144]
- Mir181a-2 acts causally upstream of or within long-term synaptic potentiation [PMID 25858512]
- Mir181a-2 acts causally upstream of or within cellular response to lipopolysaccharide [PMID 18762567]
- Mir181a-2 acts causally upstream of or within cellular response to leukemia inhibitory factor [PMID 20439489]